Generation, Amplified excitatory postsynaptic potential (EPSP) leads to Occurrence, A paroxysmal depolarizing shift
Key event relationship 684, AOP-Wiki
Upstream event: Generation, Amplified excitatory postsynaptic potential (EPSP)
Downstream event: Occurrence, A paroxysmal depolarizing shift

Taxa (evidence): human (high), rat (high)

Part of:
- Binding to the picrotoxin site of ionotropic GABA receptors leading to epileptic seizures in adult brain (AOP 10)

Description:
Blockage of the ion channel of the iGABAR causes membrane depolarization and a reduction in inhibitory postsynaptic currents. This leads to the increased, abnormal neuron firing that causes a wave of depolarization throughout the brain/neuronal tissue. At the level of single neurons, epileptiform activity consists of sustained neuronal depolarization resulting in a burst of action potentials, a plateau-like depolarization associated with completion of the action potential burst, and then a rapid repolarization followed by hyperpolarization. This sequence is called the paroxysmal depolarizing shift. The bursting activity resulting from the relatively prolonged depolarization of the neuronal membrane is due to influx of extracellular Ca2+, which leads to the opening of voltage-dependent Na+ channels, influx of Na+, and generation of repetitive action potentials. The subsequent hyperpolarizing afterpotential is mediated by iGABA receptors and Cl- influx, or by K+ efflux, depending on the cell type (Bromfield et al 2006).

Biological plausibility:
It has been proposed that as the potentiated EPSP begins to depolarize the neuron, a threshold is reached for the development of a slowly inactivating Na+ current that amplifies the depolarization. As depolarization continues, the low threshold Ca2+ current may turn on to further depolarize the neuron, while NMDA-mediated excitatory synapses become more effective. Eventually, both higher threshold Na+ and Ca2+ currents are activated, and the neuron discharges with a burst of action potentials and an additional slow depolarization (Herron et al. 1985; Dingledine et al. 1986). This hypothesis involves the interplay of both synaptic and voltage-dependent intrinsic events that occur in normal central neurons.
An alternative hypothesis for PDS generation focuses more on changes in the intrinsic properties of neurons resulting in the development of burst firing independent of a primary change in synaptic interactions (Dichter and Ayala 1987).

Empirical evidence:
For the first hypothesis, Higashida and Brown (1986) and Madison et al. (1986) have demonstrated that epilepsy occurs when the usual balance of these normal events is altered by a change in synaptic efficacy or a change in the control of intrinsic membrane currents. The reason that any given form of epilepsy may develop in a given brain region may depend on (i) differences in densities and locations of channels on various neurons, (ii) the interaction of intrinsic currents with one another and with synaptic currents under physiological conditions, (iii) the local synaptic organization of a given area, and (iv) the liberation of endogenous synaptic modulators that may alter the various voltage-dependent membrane currents through second messenger pathways.
For the alternative hypothesis, many studies have shown that in epilepsy models, this is most readily accomplished by inhibiting K+ currents and by allowing the slower Ca2+ currents to be expressed (see review by Dichter and Ayala (1987)). Under more "natural" circumstances, a variety of possible mechanisms may contribute to the development of endogenous burst propensity in the absence of exogenous epileptogenic agents: (i) neuromodulators (acetylcholine, norepinephrine, and peptides) can reduce K+ currents (although stimulation of endogenous pathways, even intensely, has not been shown to produce sufficient inhibition of K+ currents to result in burst firing); (ii) both elevation of extracellular K ([K+]) and reduction of extracellular Ca ([Ca2+]) can change membrane characteristics and induce burst firing modes; and (iii) anatomical distortion and redistribution of channels after injury and partial denervation as seen in chronic epileptic foci may induce burst firing.

Uncertainties and inconsistencies:
In addition to the above two hypotheses with empirical evidence, some investigators have proposed that neurons with endogenous bursting characteristics must act as a pacemaker in order for epileptiform activity to develop (see review by Dichter and Ayala (1987)). Such neurons would be the CA2 and CA3 pyramidal cells in the hippocampus, layer IV and superficial layer V neocortical pyramidal cells, or the abnormally burst-firing neurons in chronic neocortical foci. This hypothesis is supported by the demonstration of the lower threshold for the induction of interictal discharges by epileptogenic agents in CA2 and CA3 and layer IV, the spread of abnormal activity from these areas to nearby areas in some experimental foci, and by the correlation of the number of bursting cells with the seizure frequency in chronic foci.
However, this hypothesis has been challenged on theoretical grounds by models that demonstrate that a system with either positive or negative feedback elements does not require unstable individual elements in order to develop oscillating behavior. There is also experimental evidence against the obligatory involvement of neurons with endogenous burst-firing characteristics. Studies of in vivo hippocampal penicillin epilepsy and in vitro low Ca2+-high K+ models of epilepsy indicate that area CAl is able to develop spontaneous IDs and seizures independent of areas CA2 and CA3. In addition, neocortical and spinal cord cultures, in which individual neurons do not discharge with intrinsic bursts, become organized into small synaptic networks that show synchronized "burst" behavior-all as a result of synaptic interactions. Thus it appears that endogenous, Ca2+-dependent bursts are not strictly necessary for the development of synchronous bursting activity in a neural network, although their presence may be facilitatory and CNS regions containing such burst-firing neurons may have a particularly high epileptiform potential.

Quantitative understanding:
Is it known how much change in the first event is needed to impact the second? No quantitative relationship has been established between the two key events.
Are there known modulators of the response-response relationships? Yes. There are many modulators documented (see Dichter and Ayala (1987) for review).
Are there models or extrapolation approaches that help describe those relationships? Several different models have been proposed (see Dichter and Ayala (1987) for review).

Taxonomic applicability:
Numerous studies have documented experimental evidence in support of this relationship even though the underlying mechanisms are still not completely understood. See reviews of Bromfield et al. (2006) and Dichter and Ayala (1987) for studies using rat or human tissues or cell lines as the experimental subject.

References:
Bromfield EB, Cavazos JE, Sirven JI. 2006. Chapter 1, Basic Mechanisms Underlying Seizures and Epilepsy. In: An Introduction to Epilepsy [Internet]. West Hartford (CT): American Epilepsy Society; Available from: http://www.ncbi.nlm.nih.gov/books/NBK2510/.
Dichter MA, Ayala GF. 1987. Cellular mechanisms of epilepsy: A status report. Science 237: 157-164.
Dingledine R, Hynes MA, King GL. 1986. Involvement of N-methyl-D-aspartate receptors in epileptiform bursting in the rat hippocampal slice. J Physiol. 380:175-89.
Herron CE, Williamson R, Collingridge GL. 1985. A selective N-methyl-D-aspartate antagonist depresses epileptiform activity in rat hippocampal slices. Neurosci Lett. 61(3):255-60.
Higashida H, Brown DA. 1986. Two polyphosphatidylinositide metabolites control two K+ currents in a neuronal cell. Nature. 323(6086):333-5.
Madison DV, Malenka RC, Nicoll RA. 1986. Phorbol esters block a voltage-sensitive chloride current in hippocampal pyramidal cells. Nature. 321(6071):695-7.